Reaction: a di-trans,poly-cis-dolichyl phosphate (MNXM1560871) + an oligosaccharide-(1->4)-N-acetyl-beta-D-glucosamine-(1->4)-N-acetyl-alpha-D-glucosamine 1-phosphate (MNXM730680) = a di-trans,poly-cis-dolichyl diphosphooligosaccharide (MNXM1560879) + H2O (WATER)
Not balanced or not checked.

The same reaction in each source database:
- Rhea: a di-trans,poly-cis-dolichyl diphosphooligosaccharide + H2O = an oligosaccharide-(1->4)-N-acetyl-beta-D-glucosamine-(1->4)-N-acetyl-alpha-D-glucosamine 1-phosphate + a di-trans,poly-cis-dolichyl phosphate + 2 H(+)

Names: oligosaccharide-diphosphodolichol diphosphatase
EC numbers: 3.6.1.44 (oligosaccharide-diphosphodolichol diphosphatase)
Source identifiers: Rhea 15205
MetaNetX MNXR165713
